Candesartan Action Pathway
Source: PathBank, through Pathway Commons. Organism: Homo sapiens.
The pairs below are inferred automatically from reactions and complexes. Any citations are for those, not for the pair itself.

Binary relations derived from the pathway's reactions:
REN catalyses a step that precedes the step catalysed by ACE.
Angiotensin I is consumed under control of ACE.
Angiotensin I is used to produce Ile(5)-angiotensin II.
ACE controls production of Ile(5)-angiotensin II.
REN controls production of Angiotensin I.
Found in complexes with one another: AGTR1, GNAQ, GNB1, GNG2 [PMID 7972043, 9238069, 10518015, 14734786, 15004227, 15782186 and 4 more].
AGTR1 interacts with GNAQ [PMID 17498700]; GNB1, GNG2.
GNAQ interacts with GNB1 [PMID 26344197, 33961781, 35271311]; GNG2 [PMID 33961781].
GNB1 interacts with GNG2 [PMID 7972043, 9238069, 9789084, 10339615, 10518015, 10744734 and 25 more].

Genes (6): ACE, AGTR1, GNAQ, GNB1, GNG2, REN
Small molecules (2): Angiotensin I; Ile(5)-angiotensin II